Pathway: dTTP biosynthesis
Organism: Staphylococcus aureus (strain MW2)

Class: Pyrimidine metabolism

Member: Thymidylate synthase, gene thyA (MW1317), UniProt P67048, EC 2.1.1.45
  dUMP + (6R)-5,10-methylene-5,6,7,8-tetrahydrofolate = 7,8-dihydrofolate + dTMP [RHEA:12104]
  Location: Cytoplasm
  Function: Catalyzes the reductive methylation of 2'-deoxyuridine-5'-monophosphate (dUMP) to 2'-deoxythymidine-5'-monophosphate (dTMP) while utilizing 5,10-methylenetetrahydrofolate (mTHF) as the methyl donor and reductant in the reaction, yielding dihydrofolate (DHF) as a by-product. This enzymatic reaction provides an intracellular de novo source of dTMP, an essential precursor for DNA biosynthesis.
  Evidence for the pathway: by sequence model
